# IMP3-IMP4-MPP10 complex

Organism: Homo sapiens
Source: CORUM
Cell line: Hep-2 cells
Purification: coimmunoprecipitation; cosedimentation through density gradient; pull down
Reference: PMID 12655004

The formation of the hImp3-hMpp10-hImp4 complex correlates with the nucleolar localization of these proteins.

Subunits (3):
- IMP4 (IMP U3 small nucleolar ribonucleoprotein 4): U3 small nucleolar ribonucleoprotein protein IMP4
- IMP3 (IMP U3 small nucleolar ribonucleoprotein 3): U3 small nucleolar ribonucleoprotein protein IMP3
- MPHOSPH10 (M-phase phosphoprotein 10): U3 small nucleolar ribonucleoprotein protein MPP10

Functions: RNA binding; protein binding; nucleus; protein-containing complex assembly
